Organism: Burkholderia mallei (strain ATCC 23344)

Member: Anhydro-N-acetylmuramic acid kinase, gene anmK (BMA2347), UniProt Q62HB5, EC 2.7.1.170
  1,6-anhydro-N-acetyl-beta-muramate + ATP + H2O = N-acetyl-D-muramate 6-phosphate + ADP + H(+) [RHEA:24952]
  Function: Catalyzes the specific phosphorylation of 1,6-anhydro-N-acetylmuramic acid (anhMurNAc) with the simultaneous cleavage of the 1,6-anhydro ring, generating MurNAc-6-P. Is required for the utilization of anhMurNAc either imported from the medium or derived from its own cell wall murein, and thus plays a role in cell wall recycling.
  Evidence for the pathway: by sequence model

Pathway: 1,6-anhydro-N-acetylmuramate degradation (amino-sugar metabolism) in Burkholderia mallei (strain ATCC 23344).
